Pathway: acetyl-CoA biosynthesis
Organism: Anoxybacillus flavithermus (strain DSM 21510 / WK1)

Class: Metabolic intermediate biosynthesis

Sub-pathway: acetyl-CoA from acetate
Step 1 of 2: Acetate kinase, gene ackA (Aflv_0480), UniProt B7GGR2, EC 2.7.2.1
  acetate + ATP = acetyl phosphate + ADP [RHEA:11352]
  Cofactors: Mg(2+), Mn(2+)
  Location: Cytoplasm
  Evidence for the pathway: by sequence model
